RAB11A: pathway-derived functional interactions
Reactome functional interaction network. Organism: Homo sapiens.

- RAB11A acts on [activation, same complex, shared input] EXOC1, EXOC2, EXOC3, EXOC4, EXOC5, EXOC6, EXOC7, EXOC8.
- RAB11A acts on [activation] CALM3, CXCL8, CXCR2, DLL1, MYO1C, RALA.
- RAB11A acts on [catalysis, same complex, same reaction, shared input] RAB8A.
- RAB11A acts on [catalysis] AQP2.
- RAB11A is functionally linked, without direction, to [same complex, shared input] ACTR1A, AHI1, AKAP9, ALMS1, ARF4, ARF6, ARR3, ARRB2, ASAP1, B9D1, B9D2, C2CD3, CC2D2A, CDK1, CDK5RAP2, CEP131, CEP135, CEP152, CEP162, CEP164, CEP192, CEP250, CEP290, CEP41, CEP43, CEP57, CEP63, CEP70, CEP72, CEP76, CEP78, CEP83, CEP89, CETN2, CHM, CHML, CKAP5, CLASP1, CNTRL, CPAP, CSNK1D, CSNK1E, DCTN1, DCTN2, DCTN3, DYNC1H1, DYNC1I2, DYNLL1, FBF1, HAUS1, HAUS2, HAUS3, HAUS4, HAUS5, HAUS6, HAUS7, HAUS8, HSP90AA1, IQCB1, KIF24, MAPRE1, MARK4, MKS1, NDE1, NEDD1, NEK2, NINL, NPHP1, NPHP4, ODF2, OFD1, PAFAH1B1, PCM1, PCNT, PKD1, PLK1, PLK4, PPP2R1A, PRKACA, PRKAR2B, RAB11FIP3, RAB3IP, RABGGTA, RABGGTB, RHO, RPGRIP1L, SCLT1, SDCCAG8, SFI1, SSNA1, TBC1D14, TBXA2R, TCTN1, TCTN2, TCTN3, TMEM216, TMEM67, TTBK2, TUBA1A, TUBA4A, TUBB, TUBB4A, TUBB4B, TUBG1, ULK1, YWHAE, YWHAG.
- RAB11A is functionally linked, without direction, to [same complex] CNGA2, CNGA4, CNGB1, MYO5B, RAB11FIP2.
- RAB11A is functionally linked, without direction, to [same reaction] C2CD5, MYH9, MYO5A, RAB10, RAB13, RAB14, RAC1, RHOQ.